MNXR139122: meso-tartrate:NAD+ oxidoreductase

Reaction: (2R,3S)-tartrate + NAD(+) = NADH + H(+) + dihydroxyfumarate
Mass and charge balanced.
Compounds:
- (2R,3S)-tartrate (MNXM1031; chebi:30928), C4H4O6, charge -2, SMILES O=C([O-])[C@@H](O)[C@@H](O)C(=O)[O-]
- NAD(+) (MNXM8; chebi:57540), C21H26N7O14P2, charge -1, SMILES NC(=O)C1=CC=C[N+]([C@@H]2O[C@H](COP(=O)([O-])OP(=O)([O-])OC[C@H]3O[C@@H](N4C=NC5=C4N=CN=C5N)[C@H](O)[C@@H]3O)[C@@H](O)[C@H]2O)=C1
- NADH (MNXM10; chebi:57945), C21H27N7O14P2, charge -2, SMILES NC(=O)C1=CN([C@@H]2O[C@H](COP(=O)([O-])OP(=O)([O-])OC[C@H]3O[C@@H](N4C=NC5=C4N=CN=C5N)[C@H](O)[C@@H]3O)[C@@H](O)[C@H]2O)C=CC1
- H(+) (MNXM1; mnx:PROTON), H, charge 1, SMILES [H+]
- dihydroxyfumarate (MNXM739650; chebi:17795), C4H2O6, charge -2, SMILES O=C([O-])/C(O)=C(\O)C(=O)[O-]
EC numbers: 1.3.1.7 (meso-tartrate dehydrogenase)

The same reaction in each source database:
- KEGG R02544 (meso-tartrate:NAD+ oxidoreductase): meso-Tartaric acid + NAD+ <=> Dihydroxyfumarate + NADH + H+
- MetaCyc MESO-TARTRATE-DEHYDROGENASE-RXN: NAD+ + meso-tartrate = H+ + NADH + dihydroxyfumarate
- Rhea 18553: (2R,3S)-tartrate + NAD(+) = dihydroxyfumarate + NADH + H(+)
- SABIO-RK 440: NAD+ + meso-Tartrate = NADH + H+ + Dihydroxyfumarate
- ModelSEED rxn01846 (meso-tartrate:NAD+ oxidoreductase; R02544; meso-tartrate dehydrogenase): NAD + meso-Tartrate = NADH + H+ + Dihydroxyfumarate
